Enzyme: Ptk2b
Organism: Mus musculus
Source: iPTMnet
Note: the organism is that of the substrates

Substrates (phosphorylation sites) (1):
- Ptk2b (PTK2 protein tyrosine kinase 2 beta): Y402 (UniProt); PMID 11420674
